The TMEM263 (TMEM263) Family (TC 8.A.101)

Transporter Classification Database family. Class 8: Accessory Factors Involved in Transport; subclass 8.A: Auxiliary transport proteins.

The TMEM263 (TMEM263) Family The transmembrane protein 263 (TMEM 263) is an interaction partners of both native Slick (TC# 1.A.1.3.6) and Slack (TC# 1.A.1.3.4) channels which also form hetero-oligomeric channels (Rizzi et al. 2015).